Transcription factor: BACH1 (BTB domain and CNC homolog 1)
Species: Homo sapiens
Database: TRRUST v2
Content: regulatory links found by sentence-based text mining and checked by hand

Activated targets (1):
- MMP1 (matrix metallopeptidase 1): PMID 21873975

Targets reported both ways (1):
- HMOX1 (heme oxygenase 1): PMID 17942419, 17409198, 18550526, 21982894
